Probable arginine--tRNA ligase, mitochondrial (gene RARS2, UniProt Q5T160, HMDBP07360, locus 6q16.1); also called ArgRS, Arginine--tRNA ligase, Arginyl-tRNA synthetase-like, Arginyl-tRNA synthetase

Organism: Homo sapiens
Type: enzyme
EC: 6.1.1.19
Location: Mitochondrion matrix
General function: Involved in nucleotide binding
Domains: DALR_1 (PF05746), tRNA-synt_1d (PF00750)

Reactions:
Adenosine triphosphate + L-Arginine + tRNA(Arg) = Adenosine monophosphate + Pyrophosphate + L-Arginyl-tRNA(Arg) (experimental data; R03646)

Pathways:
Aminoacyl-tRNA biosynthesis (map00970); Arginine and proline metabolism (map00330); Arginine: Glycine Amidinotransferase Deficiency (AGAT Deficiency) (SMP00362); Creatine deficiency, guanidinoacetate methyltransferase deficiency (SMP00504); Guanidinoacetate Methyltransferase Deficiency (GAMT Deficiency) (SMP00188); Hyperornithinemia with gyrate atrophy (HOGA) (SMP00505); Hyperornithinemia-hyperammonemia-homocitrullinuria [HHH-syndrome] (SMP00506); Hyperprolinemia Type I (SMP00361); Hyperprolinemia Type II (SMP00360); L-arginine:glycine amidinotransferase deficiency (SMP00507); Ornithine Aminotransferase Deficiency (OAT Deficiency) (SMP00363); Prolidase Deficiency (PD) (SMP00207); Prolinemia Type II (SMP00208)

Associated metabolites:
L-Arginine; Adenosine monophosphate; Pyrophosphate; Adenosine triphosphate; Phosphate

Gene Ontology:
Biological process: arginyl-tRNA aminoacylation; tRNA aminoacylation for protein translation
Cellular component: mitochondrial matrix
Component: cytoplasm; intracellular part; cell part
Function: ligase activity, forming carbon-oxygen bonds; ligase activity, forming aminoacyl-trna and related compounds; aminoacyl-trna ligase activity; arginine-trna ligase activity; binding; nucleotide binding; catalytic activity; nucleoside binding; purine nucleoside binding; adenyl nucleotide binding; atp binding; ligase activity; adenyl ribonucleotide binding
Molecular function: arginine-tRNA ligase activity; ATP binding
Process: biosynthetic process; arginyl-trna aminoacylation; macromolecule metabolic process; translation; cellular macromolecule biosynthetic process; macromolecule biosynthetic process; trna aminoacylation for protein translation; trna aminoacylation; trna metabolic process; ncrna metabolic process; rna metabolic process; metabolic process; cellular macromolecule metabolic process

References:
PMID 14574404, PMID 14702039, PMID 15489334, PMID 15779907, PMID 17847012